Acadl (Long-chain specific acyl-CoA dehydrogenase, mitochondrial, P51174), Mus musculus

Lipid metabolism enzyme curated in SwissLipids (SLP:000000934). Curated reactions: 1.

- oxidized [electron-transfer flavoprotein] + H+ + hexadecanoyl-CoA => reduced [electron-transfer flavoprotein] + (2E)-hexadecenoyl-CoA [RHEA:43449]